Reaction class: C1b-C2b:*-*:C1b+C5a-C2b+C5a; C1b-C2b:*-*:C1b+R-C2b+R
KEGG reaction class RC00120 (atom-type changes at the reaction centre, the different atoms and the matched atoms)

Substrate-product pairs
Acyl-[acyl-carrier protein] / trans-2,3-Dehydroacyl-[acyl-carrier protein]
Short-chain acyl-CoA / Short-chain trans-2,3-dehydroacyl-CoA
trans-Delta2-Meromycolyl-[acyl-carrier protein] / Meromycolyl-[acyl-carrier protein]

Reactions
Short-chain acyl-CoA + Electron-transferring flavoprotein <=> Short-chain trans-2,3-dehydroacyl-CoA + Reduced electron-transferring flavoprotein (R01178)
Acyl-[acyl-carrier protein] + NAD+ <=> trans-2,3-Dehydroacyl-[acyl-carrier protein] + NADH + H+ (R01403)
Acyl-[acyl-carrier protein] + NADP+ <=> trans-2,3-Dehydroacyl-[acyl-carrier protein] + NADPH + H+ (R01404)
Meromycolyl-[acyl-carrier protein] + NAD+ <=> trans-Delta2-Meromycolyl-[acyl-carrier protein] + NADH + H+ (R12236)

Pathways
Fatty acid biosynthesis (rn00061)
Metabolic pathways (rn01100)

Orthologs
enoyl-[acyl-carrier protein] reductase I [EC:1.3.1.9 1.3.1.10] (K00208)
enoyl-[acyl-carrier protein] reductase / trans-2-enoyl-CoA reductase (NAD+) [EC:1.3.1.9 1.3.1.44] (K00209)
butyryl-CoA dehydrogenase [EC:1.3.8.1] (K00248)
fatty acid synthase, animal type [EC:2.3.1.85] (K00665)
fatty acid synthase subunit beta, fungi type [EC:2.3.1.86] (K00668)
enoyl-[acyl-carrier protein] reductase II [EC:1.3.1.9] (K02371)
mitochondrial enoyl-[acyl-carrier protein] reductase / trans-2-enoyl-CoA reductase [EC:1.3.1.- 1.3.1.38] (K07512)
enoyl-[acyl-carrier protein] reductase III [EC:1.3.1.104] (K10780)
meromycolic acid enoyl-[acyl-carrier protein] reductase [EC:1.3.1.118] (K11611)
